Target: MANEA
Organism: Homo sapiens
Identifier: Q5SRI9
Protein name: Glycoprotein endo-alpha-1,2-mannosidase

Regulation collected from pathway and interaction resources:
FOXP3 (Forkhead box protein P3) regulates transcription of MANEA [HTRIdb; PMID 20554955]

Intercellular roles and location: intracellular, transmembrane